BioModels MODEL2010030003: Oliveira2020 - Beta-Alanine pathway for 3-hydroxypropionate production from glycerol (part 2 of 2)

Beta-Alanine pathway for 3-hydroxypropionate production from glycerol.

61. ATP_MAINTENANCE: ATP [cell_cytoplasm] <=> ADP [cell_cytoplasm] + P [cell_cytoplasm]
   rate = cell * Function_for_ATP_MAINTENANCE(Vmax, ADP, P, ATP, Keq)
   with Vmax = 1.30166, Keq = 3.63369
62. XCH_GLC: GLCx [extracellular] <=> GLCp [cell_periplasm]
   rate = Function_for_XCH_RMM(Vmax, GLCx, GLCp, Km)
   with Vmax = 100, Km = 10
63. PIT: Pp [cell_periplasm] + Hout [cell_periplasm] <=> P [cell_cytoplasm] + Hin [cell_cytoplasm]
   modifiers: Hout [cell_periplasm], Hin [cell_cytoplasm]
   rate = Function_for_PIT(Vmax, Hout, Hin, Pp, KmPp, Kr, P, KmP)
   with Vmax = 7.146, KmPp = 0.025, Kr = 0.1, KmP = 12.18
64. XCH_P: Px [extracellular] <=> Pp [cell_periplasm]
   rate = Function_for_XCH_RMM(Vmax, Px, Pp, Km)
   with Vmax = 100, Km = 10
65. XCH_ACE1: ACE [cell_cytoplasm] <=> ACEp [cell_periplasm]
   rate = Function_for_XCH_RMM(Vmax, ACEx, ACEp, Km)
   with Vmax = 100, Km = 10
66. _ACE_OUT: ACEx [extracellular] => (nothing)
   rate = extracellular * k1 * ACEx_0
   with k1 = 0
67. XCH_ACE2: ACEp [cell_periplasm] <=> ACEx [extracellular]
   rate = Function_for_XCH_RMM(Vmax, ACEp, ACEx_0, Km)
   with Vmax = 100, Km = 10
68. GL6P_HYDROLYSIS: GL6P [cell_cytoplasm] <=> PGN [cell_cytoplasm]
   rate = cell * Function_for_GL6P_HYDROLYSIS(KGl6Phydrol, GL6P, PGN, KeqGl6Phydrol)
   with KGl6Phydrol = 0.000167, KeqGl6Phydrol = 42.8
69. _1_1_G3pD: DAP [cell_cytoplasm] + NADPH [cell_cytoplasm] <=> G3P [cell_cytoplasm] + NADP [cell_cytoplasm]
   rate = cell * Function_for__1_1_G3pD(Vmax, DAP, NADPH, G3P, NADP, Keq, Kma, Kmb, Kmp, Kmq)
   with Vmax = 0.03095, Keq = 900, Kma = 0.18, Kmb = 0.0034, Kmp = 0.03, Kmq = 0.165
70. _1_2_G3pP: G3P [cell_cytoplasm] => GLY [cell_cytoplasm] + P [cell_cytoplasm]
   rate = cell * Henri_Michaelis_Menten__irreversible(G3P, Km, V)
   with Km = 2.9, V = 0.7741
71. _1_3_GlyK: ATP [cell_cytoplasm] + GLY [cell_cytoplasm] => ADP [cell_cytoplasm] + G3P [cell_cytoplasm]
   rate = cell * Function_for__1_3_GlyK(Vmax, ATP, GLY, Kia, Kmb, Km)
   with Vmax = 0.2052, Kia = 0.086, Kmb = 0.0054, Km = 0.0081
72. _2_1_SynthDAP: DAP [cell_cytoplasm] => (nothing)
   rate = cell * k1 * DAP
   with k1 = 0.0200643
73. _1_4_AccC: ACCOA [cell_cytoplasm] + ATP [cell_cytoplasm] => MCOA [cell_cytoplasm] + ADP [cell_cytoplasm]
   rate = cell * Function_for__1_4_AccC(Vmax, ACCOA, Kma, MCOA, Kip, ATP, Kmb)
   with Vmax = 0.5713, Kma = 0.018, Kip = 0.07, Kmb = 0.06
74. _2_3_SynthACCOA: ACCOA [cell_cytoplasm] => (nothing)
   rate = cell * k1 * ACCOA
   with k1 = 0.697996
75. _2_4_SynthMCOA: MCOA [cell_cytoplasm] => (nothing)
   rate = cell * k1 * MCOA
   with k1 = 0.0925
76. _1_5_GluD: AKG [cell_cytoplasm] + NADPH [cell_cytoplasm] => LGLU [cell_cytoplasm] + NADP [cell_cytoplasm]
   rate = cell * Bi__irreversible(vmax, AKG, NADPH, Kma, Kmb)
   with vmax = 0.1716, Kma = 0.495, Kmb = 0.037
77. _1_6_AspAT: OAA [cell_cytoplasm] + LGLU [cell_cytoplasm] <=> ASP [cell_cytoplasm] + AKG [cell_cytoplasm]
   rate = cell * Function_for__1_6_AspAT(OAA, LGLU, ASP, AKG, Keq, Kma, Kmp, Kmb, Kmq, Vmax)
   with Keq = 3.2, Kma = 19.07, Kmp = 0.437, Kmb = 0.19, Kmq = 2.94, Vmax = 2.5548
78. _1_7_AspC: ASP [cell_cytoplasm] => BA [cell_cytoplasm]
   rate = cell * Henri_Michaelis_Menten__irreversible(ASP, Km, V)
   with Km = 0.155, V = 57
79. _2_5_SynthLGLU: LGLU [cell_cytoplasm] => (nothing)
   rate = cell * k1 * LGLU
   with k1 = 0.3826
80. _2_6_SynthASP: ASP [cell_cytoplasm] => (nothing)
   rate = cell * k1 * ASP
   with k1 = 0.0518
81. _2_7_SynthBA: BA [cell_cytoplasm] => (nothing)
   rate = cell * k1 * BA
   with k1 = 1e-05
82. _5_1_BaAT: BA [cell_cytoplasm] + AKG [cell_cytoplasm] => MSA [cell_cytoplasm] + LGLU [cell_cytoplasm]
   rate = cell * Function_for__5_1_BaTA(vmax, BA, AKG, Kma, Kmb, Kib)
   with vmax = 4740, Kma = 5.8, Kmb = 1.07, Kib = 10.2
83. _5_2_MsaR: MSA [cell_cytoplasm] + NADPH [cell_cytoplasm] => 3HP [cell_cytoplasm] + NADP [cell_cytoplasm]
   rate = cell * Bi__irreversible(vmax, MSA, NADPH, Kma, Kmb)
   with vmax = 11500, Kma = 0.07, Kmb = 0.07
84. _7_1_XCH_AA1: 3HP [cell_cytoplasm] <=> 3HPp [cell_periplasm]
   rate = Function_for_XCH_RMM(Vmax, _3HP, _3HPp, Km)
   with Vmax = 100, Km = 10
85. _7_2_XCH_AA2: 3HPp [cell_periplasm] <=> 3HPx [extracellular]
   rate = Function_for_XCH_RMM(Vmax, _3HPp, _3HPx, Km)
   with Vmax = 100, Km = 10
86. _7_3_XCH_GLY1: GLY [cell_cytoplasm] <=> GLYp [cell_periplasm]
   rate = Function_for_XCH_RMM(Vmax, GLY, GLYp, Km)
   with Vmax = 100, Km = 10
87. _7_4_XCH_GLY2: GLYp [cell_periplasm] <=> GLYx [extracellular]
   rate = Function_for_XCH_RMM(Vmax, GLYp, GLYx, Km)
   with Vmax = 100, Km = 10
88. _7_5_XCH_BA1: MCOA [cell_cytoplasm] <=> MCOAp [cell_cytoplasm]
   rate = cell * Function_for_XCH_RMM(Vmax, MCOA, MCOAp, Km)
   with Vmax = 100, Km = 10
89. _7_6_XCH_BA2: MCOAp [cell_cytoplasm] <=> MCOAx [cell_cytoplasm]
   rate = cell * Function_for_XCH_RMM(Vmax, MCOAp, MCOAx, Km)
   with Vmax = 100, Km = 10
90. _1_8_GlyD: GLY [cell_cytoplasm] + NAD [cell_cytoplasm] => DHA [cell_cytoplasm] + NADH [cell_cytoplasm]
   rate = cell * Rate_Law_for__1_8_GlyDh(Vmax, GLY, J3, L3, NAD, K3)
   with Vmax = 14.72, J3 = 47.8, L3 = 0.98, K3 = 1.385
91. _1_9_DhaPT: DHA [cell_cytoplasm] + PEP [cell_cytoplasm] => DAP [cell_cytoplasm] + PYR [cell_cytoplasm]
   rate = cell * k1 * DHA * PEP
   with k1 = 0.0586

Rules and equations
- MgATP = MG * ATP / (KdATPMg + MG)
- MgFDP = MG * FDP / (KdFDPMg + MG)
- MgADP = MG * ADP / (KdADPMg + MG)

Functions
- Henri_Michaelis_Menten__irreversible(substrate, Km, V) = V * substrate / (Km + substrate)
- Bi__irreversible(vmax, A, B, Kma, Kmb) = vmax * A * B / (Kma * Kmb + A * Kmb + B * Kma + A * B)
- Function_for_TPI(DAP, GAP, Keq, KmDAP, KmGAP, Vmax) = Vmax * (DAP - GAP / Keq) / KmDAP / (1 + DAP / KmDAP + GAP / KmGAP)
- Function_for_GPM(Keq, KmPGA2, KmPGA3, PGA2, PGA3, Vmax) = Vmax * (PGA3 - PGA2 / Keq) / KmPGA3 / (1 + PGA3 / KmPGA3 + PGA2 / KmPGA2)
- Function_for_ENO(Keq, KmPEP, KmPGA2, PEP, PGA2, Vmax) = Vmax * (PGA2 - PEP / Keq) / KmPGA2 / (1 + PGA2 / KmPGA2 + PEP / KmPEP)
- Function_for_PYK(ADP, FDP, G6P, GL6P, KefrFDP, KefrG6P, KefrGL6P, KefrR5P, KefrRU5P, KefrS7P, KefrX5P, KeftATP, KeftSUCCOA, KirADP, KirATP, KirPEP, KirPYR, KirPyrATP, KitADP, KitATP, KitPEP, KitPYR, KitPyrATP, KmrADPMg, KmrPEP, KmtADPMg, KmtPEP, L0, MgADP, MgATP, PEP, PYR, R5P, RU5P, S7P, SUCCOA, Vmax, X5P, n) = Vmax * n * PEP * MgADP / (KirPEP * KmrADPMg) / (1 + KmrPEP / KirPEP * MgADP / KmrADPMg + MgATP / KirATP + MgADP / KmrADPMg * PEP / KirPEP + KmrADPMg / KmrADPMg * (1 + (ADP - MgADP) / KirADP) * PEP / KirPEP + PYR / KirPYR + MgATP / KirPyrATP * PYR / KirPYR) / (1 + L0 * ((1 + KmtPEP / KitPEP * MgADP / KmtADPMg + MgATP / KitATP + MgADP * PEP / (KitPEP * KmtADPMg) + (1 + (ADP - MgADP) / KitADP) * PEP / KitPEP + PYR / KitPYR + MgATP / KitPyrATP * PYR / KitPYR) * (1 + SUCCOA / KeftSUCCOA + MgATP * SUCCOA / (KeftATP * KeftSUCCOA)) / ((1 + KmrPEP / KirPEP * MgADP / KmrADPMg + MgATP / KirATP + MgADP / KmrADPMg * PEP / KirPEP + (1 + (ADP - MgADP) / KirADP) * PEP / KirPEP + PYR / KirPYR + MgATP / KirPyrATP * PYR / KirPYR) * (1 + FDP / KefrFDP + G6P / KefrG6P + GL6P / KefrGL6P + R5P / KefrR5P + RU5P / KefrRU5P + S7P / KefrS7P + X5P / KefrX5P)))^n)
- Function_for_PFK(ATP, F6P, FDP, KefrADP, KefrPEP, KeftADP, KeftPEP, Keq, KirADP, KirATP, KirF6P, KirFDP, KitADP, KitATP, KitF6P, KitFDP, KmrADP, KmrATPMg, KmrF6P, KmrFDP, KmtADP, KmtATPMg, KmtF6P, KmtFDP, L0, MgADP, MgATP, PEP, Vmax, Wr, Wt, n) = Vmax * n * (MgATP * F6P - MgADP * FDP / Keq) / (KirF6P * KmrATPMg) / (1 + KmrFDP / KirFDP * MgADP / KmrADP + KmrF6P / KirF6P * MgATP / KmrATPMg + KmrFDP / KirFDP * MgADP / KmrADP * F6P / KirF6P + MgATP / KmrATPMg * F6P / KirF6P + MgADP / KirADP * MgATP / KmrATPMg * F6P / KirF6P + (1 + (ATP - MgATP) / KirATP) * F6P / KirF6P + FDP / KirFDP + MgADP / KmrADP * FDP / KirFDP + KmrF6P / KirF6P * MgATP / KmrATPMg * FDP / KirFDP + Wr * KmrF6P / KirF6P * MgADP / KirADP * MgATP / KmrATPMg * FDP / KmrFDP) / (1 + L0 * ((1 + KmtFDP / KitFDP * MgADP / KmtADP + KmtF6P / KitF6P * MgATP / KmtATPMg + KmtFDP / KitFDP * MgADP / KmtADP * F6P / KitF6P + MgATP / KmtATPMg * F6P / KitF6P + MgADP / KitADP * MgATP / KmtATPMg * F6P / KitF6P + (1 + (ATP - MgATP) / KitATP) * F6P / KitF6P + FDP / KitFDP + MgADP / KmtADP * FDP / KitFDP + KmtF6P / KitF6P * MgATP / KmtATPMg * FDP / KitFDP + Wt * KmtF6P / KitF6P * MgADP / KitADP * MgATP / KmtATPMg * FDP / KmtFDP) * (1 + MgADP / KeftADP + PEP / KeftPEP + MgADP / KeftADP * PEP / KeftPEP) / ((1 + KmrFDP / KirFDP * MgADP / KmrADP + KmrF6P * MgATP / (KirF6P * KmrATPMg) + KmrFDP / KirFDP * MgADP / KmrADP * F6P / KirF6P + MgATP / KmrATPMg * F6P / KirF6P + MgADP / KirADP * MgATP / KmrATPMg * F6P / KirF6P + (1 + (ATP - MgATP) / KirATP) * F6P / KirF6P + FDP / KirFDP + MgADP / KmrADP * FDP / KirFDP + KmrF6P / KirF6P * MgATP / KmrATPMg * FDP / KirFDP + Wr * KmrF6P / KirF6P * MgADP / KirADP * MgATP / KmrATPMg * FDP / KmrFDP) * (1 + MgADP / KefrADP + PEP / KefrPEP + MgADP / KefrADP * PEP / KefrPEP)))^n)
- Function_for_FBA(DAP, FDP, GAP, Keq, KmDAP, KmFDP, KmGAP, KmPEP, PEP, Vmax) = Vmax * (FDP - DAP * GAP / Keq) / KmFDP / (1 + FDP / KmFDP + DAP / KmDAP + DAP / KmDAP * GAP / KmGAP + PEP / KmPEP)
- Function_for_PGK(BPG, Keq, KmADPMg, KmATPMg, KmBPG, KmPGA3, MgADP, MgATP, PGA3, Vmax) = Vmax * (MgADP * BPG - MgATP * PGA3 / Keq) / (KmADPMg * KmBPG) / (1 + MgADP / KmADPMg + BPG / KmBPG + MgADP / KmADPMg * BPG / KmBPG + MgATP / KmATPMg + PGA3 / KmPGA3 + MgATP / KmATPMg * PGA3 / KmPGA3)
- Function_for_PGI(F6P, G6P, Keq, KmF6P, KmG6P, KmPEP, PEP, Vmax, PGN, KmPGN) = Vmax * (G6P - F6P / Keq) / KmG6P / (1 + F6P / KmF6P + G6P / KmG6P + PEP / KmPEP + PGN / KmPGN)
- Function_for_GDH(BPG, GAP, Keq, KmBPG, KmGAP, KmNAD, KmNADH, KmP, NAD, NADH, P, Vmax) = Vmax * (P * GAP * NAD - BPG * NADH / Keq) / (KmP * KmGAP * KmNAD) / ((1 + P / KmP) * (1 + GAP / KmGAP) * (1 + NAD / KmNAD) + (1 + BPG / KmBPG) * (1 + NADH / KmNADH) - 1)
- Function_for_GLT(ACCOA, AKG, ATP, CIT, COA, KdACCOA0, KdcsCIT, KdcsCOA, KdcsOAA, Keq, Ki1AKG, Ki1NADH, Ki2AKG, Ki2NADH, KiATP, KmACCOA0, KmOAA0, KmcsCIT, KmcsCOA, NADH, OAA, Vmax) = Vmax * (ACCOA * OAA - CIT * COA / Keq) / (KdACCOA0 * KmOAA0) / (ACCOA / KdACCOA0 * (1 + AKG / Ki1AKG + NADH / Ki1NADH) + ACCOA / KdACCOA0 * OAA / KmOAA0 * (1 + AKG / Ki2AKG + NADH / Ki2NADH) + (1 + ATP / KiATP) * (1 + KmACCOA0 / KdACCOA0 * OAA / KmOAA0) + KmcsCOA / KdcsCOA * CIT / KmcsCIT + KmcsCOA / KdcsCOA * ACCOA / KdACCOA0 * CIT / KmcsCIT + COA / KdcsCOA + CIT / KmcsCIT * OAA / KmOAA0 + ACCOA / KdACCOA0 * CIT / KdcsCIT * OAA / KmOAA0 + KmACCOA0 / KdACCOA0 * COA / KdcsCOA * OAA / KmOAA0 + CIT / KmcsCIT * COA / KdcsCOA * OAA / KdcsOAA)
- Function_for_ICD(AKG, ICIT, Keq, KmAKG, KmICIT, KmNADP, KmNADPH, NADP, NADPH, icd, kcat) = icd * kcat * (ICIT * NADP - AKG * NADPH / Keq) / (KmICIT * KmNADP) / ((1 + ICIT / KmICIT) * (1 + NADP / KmNADP) + (1 + AKG / KmAKG) * (1 + NADPH / KmNADPH) - 1)
- Function_for_MAD(ACCOA, ASP, ATP, COA, KefrACCOA, KefrASP, KefrATP, KefrCOA, KeftACCOA, KeftASP, KeftATP, KeftCOA, KirNAD, KitNAD, KmrMAL, KmrMg, KmrMn, KmrNAD, KmtMAL, KmtMg, KmtMn, KmtNAD, L0, MAL, MG, MN, NAD, Vmax, n) = Vmax * n * MAL * NAD / (KmrMAL * KirNAD) / (1 + KmrNAD / KirNAD * MAL / KmrMAL + NAD / KirNAD + MAL / KmrMAL * NAD / KirNAD) * (MG / KmrMg + MN / KmrMn) / (1 + MG / KmrMg + MN / KmrMn) / (1 + L0 * ((1 + ASP / KeftASP) * (1 + MG / KmtMg + MN / KmtMn) * (1 + ATP / KeftATP) * (1 + ACCOA / KeftACCOA + COA / KeftCOA) * (1 + KmtNAD / KitNAD * MAL / KmtMAL + NAD / KitNAD + MAL / KmtMAL * NAD / KitNAD) / ((1 + ASP / KefrASP) * (1 + MG / KmrMg + MN / KmrMn) * (1 + ATP / KefrATP) * (1 + ACCOA / KefrACCOA + COA / KefrCOA) * (1 + KmrNAD / KirNAD * MAL / KmrMAL + NAD / KirNAD + MAL / KmrMAL * NAD / KirNAD)))^n)
- Function_for_LPD(AKG, COA, KdAKG, KmAKG, KmCOA, KmNAD, NAD, Vmax, alpha) = Vmax * COA * AKG * NAD * (1 - AKG / KdAKG) / (KmCOA * KmAKG * KmNAD) / (COA / KmCOA * AKG / KmAKG + COA / KmCOA * NAD / KmNAD + AKG / KmAKG * NAD / KmNAD + COA / KmCOA * AKG / KmAKG * NAD / KmNAD - AKG / KdAKG * (COA / KmCOA * AKG / KmAKG + AKG / KmAKG * NAD / KmNAD + alpha * COA / KmCOA * AKG / KmAKG * NAD / KmNAD))
- Function_for_ACN_1(ACO, CIT, ICIT, Keq, KmACO, KmCIT, KmICIT, Vmax) = Vmax * (CIT - ACO / Keq) / KmCIT / (1 + CIT / KmCIT + ACO / KmACO + ICIT / KmICIT)
- Function_for_MQO(Keq, KmMAL, KmOAA, KmQ, KmQH2, MAL, OAA, Q, QH2, Vmax) = Vmax * (MAL * Q - OAA * QH2 / Keq) / (KmMAL * KmQ) / ((1 + MAL / KmMAL) * (1 + Q / KmQ) + (1 + OAA / KmOAA) * (1 + QH2 / KmQH2) - 1)
- Function_for_ZWF(G6P, GL6P, KdG6P, KdGL6P, Keq, KmG6P, KmGL6P, KmNADP, KmNADPH, NADP, NADPH, Vmax) = Vmax * (G6P * NADP - GL6P * NADPH / Keq) / (KdG6P * KmNADP) / (1 + G6P / KdG6P + KmG6P / KdG6P * NADP / KmNADP + G6P / KdG6P * NADP / KmNADP + KmGL6P / KdGL6P * NADPH / KmNADPH + GL6P / KdGL6P * NADPH / KmNADPH)
- Function_for_PGL(G6P, GL6P, Keq, KiG6P, KmGL6P, KmPGN, PGN, Vmax) = Vmax * (GL6P - PGN / Keq) / KmGL6P / (1 + GL6P / KmGL6P + PGN / KmPGN + G6P / KiG6P)
- Function_for_S7P_E4P_TAL(E4P, Keq, S7P, kcat, tal, talC3) = kcat * (S7P * tal - E4P * talC3 / Keq)
- Function_for_FBP(AMP, F6P, FDP, KdFDPMg, KirAMP, KirAMPFDP, KirF6P, KirF6PMg, KirFDP, KirFDPMg, KirFDPMgMg, KirP, KirPF6P, KirPF6PMg, KirPMg, KitAMP, KitAMPFDP, KitF6P, KitF6PMg, KitFDP, KitFDPMg, KitFDPMgMg, KitP, KitPF6P, KitPF6PMg, KitPMg, KmrFDP, KmrMg, KmtFDP, KmtMg, L0, MG, MgFDP, P, Vmax, n) = Vmax * n * MgFDP / KirFDPMg / (1 + KmrFDP / KirFDP * MG / KmrMg + P / KirP + P / KirP * MG / KirPMg + F6P / KirF6P + F6P / KirF6P * MG / KirF6PMg + P / KirP * F6P / KirPF6P + P / KirP * F6P / KirPF6P * MG / KirPF6PMg + (FDP - MgFDP) / KirFDP + KdFDPMg / KmrMg * MgFDP / KirFDP + AMP / KirAMP + MgFDP / KirFDPMg + MgFDP / KirFDPMg * MG / KirFDPMgMg + AMP / KirAMP * (FDP - MgFDP) / KirAMPFDP) / (1 + L0 * ((1 + KmtFDP / KitFDP * MG / KmtMg + P / KitP + P / KitP * MG / KitPMg + F6P / KitF6P + F6P / KitF6P * MG / KitF6PMg + P / KitP * F6P / KitPF6P + P / KitP * F6P / KitPF6P * MG / KitPF6PMg + (FDP - MgFDP) / KitFDP + KdFDPMg / KmtMg * MgFDP / KitFDP + AMP / KitAMP + MgFDP / KitFDPMg + MgFDP / KitFDPMg * MG / KitFDPMgMg + AMP / KitAMP * (FDP - MgFDP) / KitAMPFDP) / (1 + KmrFDP / KirFDP * MG / KmrMg + P / KirP + P / KirP * MG / KirPMg + F6P / KirF6P + F6P / KirF6P * MG / KirF6PMg + P / KirP * F6P / KirPF6P + P / KirP * F6P / KirPF6P * MG / KirPF6PMg + (FDP - MgFDP) / KirFDP + KdFDPMg / KmrMg * MgFDP / KirFDP + AMP / KirAMP + MgFDP / KirFDPMg + MgFDP / KirFDPMg * MG / KirFDPMgMg + AMP / KirAMP * (FDP - MgFDP) / KirAMPFDP))^n)
- Function_for_ACN_2(ACO, CIT, ICIT, Keq, KmACO, KmCIT, KmICIT, Vmax) = Vmax * (ACO - ICIT / Keq) / KmACO / (1 + ACO / KmACO + ICIT / KmICIT + CIT / KmCIT)
- Function_for_SK(ADP, ATP, COA, Keq, KmADP, KmATP, KmCOA, KmP, KmSUC, KmSUCCOA, P, SUC, SUCCOA, Vmax) = Vmax * (ADP * SUCCOA * P - ATP * COA * SUC / Keq) / (KmADP * KmSUCCOA * KmP) / ((1 + ADP / KmADP) * (1 + SUCCOA / KmSUCCOA) * (1 + P / KmP) + (1 + ATP / KmATP) * (1 + COA / KmCOA) * (1 + SUC / KmSUC) - 1)
- Function_for_SDH(FUM, KefFUM, KefSUC, Keq, KmFUM, KmQ, KmQH2, KmSUC, Q, QH2, SUC, Vmax) = Vmax * (SUC * Q - FUM * QH2 / Keq) / (KefSUC * KmQ) / (1 + FUM / KefFUM + KmSUC / KefSUC * Q / KmQ + KmFUM / KefFUM * QH2 / KmQH2 + FUM / KefFUM * QH2 / KmQH2 + SUC / KefSUC + SUC / KefSUC * Q / KmQ)
- Function_for_FUMA(FUM, Keq, KmFUM, KmMAL, MAL, Vmax) = Vmax * (FUM - MAL / Keq) / KmFUM / (1 + FUM / KmFUM + MAL / KmMAL)
- Function_for_GND(ATP, FDP, HCO3, KdHCO3, KdHCO3NADPH, KdNADP, KdNADPH, KdRu5P, KefATP, KefFbP, KefNADPATP, KefNADPFbP, Keq, KmHCO3, KmNADP, KmNADPH, KmPGN, KmRU5P, NADP, NADPH, PGN, RU5P, Vmax) = Vmax * (NADP * PGN - NADPH * RU5P * HCO3 / Keq) / (KdNADP * KmPGN) / (1 + NADP / KdNADP + FDP / KefFbP + NADP / KdNADP * FDP / KefNADPFbP + KmNADP / KdNADP * PGN / KmPGN + NADP / KdNADP * PGN / KmPGN + ATP / KefATP + ATP / KefNADPATP * KmNADP / KdNADP * PGN / KmPGN + HCO3 / KdHCO3 + NADPH / KdNADPH + RU5P / KdRu5P + HCO3 / KdHCO3 * NADPH / KdHCO3NADPH + HCO3 / KdHCO3 * KmNADPH / KdHCO3NADPH * RU5P / KmRU5P + HCO3 / KdHCO3 * NADPH / KdHCO3NADPH * RU5P / KmRU5P + KmHCO3 / KdHCO3 * NADPH / KdHCO3NADPH * RU5P / KmRU5P)
- Function_for_PCK(ADP, HCO3, Keq, KmADP, KmATP, KmHCO3, KmOAA, KmPEP, MgADP, MgATP, OAA, PEP, Vmax) = Vmax * (MgATP * OAA - HCO3 * MgADP * PEP / Keq) / (KmATP * KmOAA) / (1 + HCO3 / KmHCO3 + HCO3 / KmHCO3 * ADP / KmADP + MgADP / KmADP + MgATP / KmATP + OAA / KmOAA + MgATP / KmATP * OAA / KmOAA + HCO3 / KmHCO3 * PEP / KmPEP + PEP / KmPEP + HCO3 / KmHCO3 * MgADP / KmADP * PEP / KmPEP + MgADP / KmADP * PEP / KmPEP)
- Function_for_RPE(Keq, KmRU5P, KmX5P, RU5P, Vmax, X5P) = Vmax * (RU5P - X5P / Keq) / KmRU5P / (1 + RU5P / KmRU5P + X5P / KmX5P)
- Function_for_F6P_E4P_TKT(E4P, F6P, Keq, kcat, tkt, tktC2) = kcat * (E4P * tktC2 - F6P * tkt / Keq)
- Function_for_S7P_R5P_TKT(Keq, R5P, S7P, kcat, tkt, tktC2) = kcat * (R5P * tktC2 - S7P * tkt / Keq)
- Function_for_PPC(ACCOA, ASP, CIT, CYS, FDP, FUM, HCO3, KdrOAA, KdrPEP, KdtOAA, KdtPEP, KefrACCOA, KefrASP, KefrCIT, KefrCYS, KefrFDP, KefrFDPACCOA, KefrFUM, KefrMAL, KefrSUC, KeftACCOA, KeftASP, KeftCIT, KeftCYS, KeftFDP, KeftFDPACCOA, KeftFUM, KeftMAL, KeftSUC, Keq, KmrHCO3, KmrOAA, KmrP, KmrPEP, KmtHCO3, KmtOAA, KmtP, KmtPEP, L0, MAL, OAA, P, PEP, SUC, Vmax, n) = Vmax * n * (PEP * HCO3 - OAA * P / Keq) / (KdrPEP * KmrHCO3) / (1 + KmrPEP / KdrPEP * HCO3 / KmrHCO3 + KmrOAA / KdrOAA * P / KmrP + OAA / KdrOAA + P / KmrP * OAA / KdrOAA + HCO3 / KmrHCO3 * PEP / KdrPEP + PEP / KdrPEP) / (1 + L0 * ((1 + ACCOA / KeftACCOA + FDP / KeftFDP + FDP / KeftFDP * ACCOA / KeftFDPACCOA) * (1 + KmtPEP / KdtPEP * HCO3 / KmtHCO3 + KmtOAA / KdtOAA * P / KmtP + OAA / KdtOAA + P / KmtP * OAA / KdtOAA + HCO3 / KmtHCO3 * PEP / KdtPEP + PEP / KdtPEP) * (1 + ASP / KeftASP + CYS / KeftCYS + CIT / KeftCIT + FUM / KeftFUM + MAL / KeftMAL + SUC / KeftSUC) / ((1 + ACCOA / KefrACCOA + FDP / KefrFDP + FDP / KefrFDP * ACCOA / KefrFDPACCOA) * (1 + KmrPEP / KdrPEP * HCO3 / KmrHCO3 + KmrOAA / KdrOAA * P / KmrP + OAA / KdrOAA + P / KmrP * OAA / KdrOAA + HCO3 / KmrHCO3 * PEP / KdrPEP + PEP / KdrPEP) * (1 + ASP / KefrASP + CYS / KefrCYS + CIT / KefrCIT + FUM / KefrFUM + MAL / KefrMAL + SUC / KefrSUC)))^n)
- Function_for_F6P_GAP_TAL(F6P, GAP, Keq, kcat, tal, talC3) = kcat * (GAP * talC3 - F6P * tal / Keq)
- Function_for_RPI(E4P, Keq, KmE4P, KmR5P, KmRU5P, R5P, RU5P, Vmax) = Vmax * (RU5P - R5P / Keq) / KmRU5P / (1 + RU5P / KmRU5P + R5P / KmR5P + E4P / KmE4P)
- Function_for_X5P_GAP_TKT(GAP, Keq, X5P, kcat, tkt, tktC2) = kcat * (tkt * X5P - GAP * tktC2 / Keq)
- Function_for_PPS(ADP, AKG, AMP, ATP, KdADPMg, KdAMP, KdATPMg, KdATPMgPPS, KdMg, KdP, KdPEP, KdPYR, KefADP, KefAKG, KefATP, KefOAA, Keq, KmAMP, KmATPMg, KmP, KmPEP, KmPYR, MG, MgADP, MgATP, OAA, P, PEP, PYR, Vmax, W, alpha) = Vmax * (MgATP * PYR - AMP * PEP * P * MG / Keq) / (KmATPMg * KmPYR) / (MgATP / KmATPMg + alpha * P / KdP * MgATP / KmATPMg + alpha * AMP / KdAMP * MgATP / KmATPMg + alpha * P / KdP * AMP / KdAMP * MgATP / KmATPMg + alpha * MG / KdMg * P / KmP * AMP / KdAMP * MgATP / KdATPMgPPS / (W * (1 + MG / KdMg)) + MgATP / KmATPMg * AKG / KefAKG + (1 + MG / KdMg) * AKG / KefAKG * PEP / KmPEP / W + MgATP / KmATPMg * OAA / KefOAA + (1 + MG / KdMg) * OAA / KefOAA * PEP / KmPEP / W + MG / KdMg * P / KmP * AMP / KdAMP / W + alpha * P / KdP * AMP / KdAMP * PEP / KmPEP / W + alpha * MG / KdMg * P / KmP * AMP / KdAMP * PEP / KmPEP / W + alpha * (1 + MG / KdMg) * (KmAMP / KdAMP * P / KmP * PEP / KmPEP + AMP / KdAMP * PEP / KmPEP) / W + (1 + MG / KdMg) * PYR / KmPYR + MgATP / KmATPMg * PYR / KmPYR + KdADPMg / KdMg * P / KmP * MgADP / KefADP * AMP / KdAMP / (W * (1 + MG / KdMg)) + (ADP - MgADP) / KefADP * PYR / KmPYR + KdATPMg / KdMg * P / KmP * AMP / KdAMP * MgATP / KefATP / (W * (1 + MG / KdMg)) + (ATP - MgATP) / KefATP * PYR / KmPYR + (1 + MG / KdMg) * PEP / KmPEP / W + alpha * (1 + MG / KdMg) * PEP / KdPEP * PYR / KmPYR + (1 + MG / KdMg) * PYR / KdPYR * PEP / KmPEP / W)
- Function_for_PDH(ACCOA, COA, HCO3, Keq, KmACCOA, KmCOA, KmHCO3, KmNAD, KmNADH, KmPYR, NAD, NADH, PYR, Vmax) = Vmax * (COA * NAD * PYR - ACCOA * NADH * HCO3 / Keq) / (KmCOA * KmNAD * KmPYR) / (ACCOA / KmACCOA + NADH / KmNADH + ACCOA / KmACCOA * NADH / KmNADH + COA / KmCOA * NADH / KmNADH + ACCOA / KmACCOA * COA / KmCOA * NADH / KmNADH + NAD / KmNAD * NADH / KmNADH + COA / KmCOA * NAD / KmNAD * NADH / KmNADH + ACCOA / KmACCOA * PYR / KmPYR + ACCOA / KmACCOA * COA / KmCOA * PYR / KmPYR + COA / KmCOA * (1 + NAD / KmNAD) * PYR / KmPYR + NAD / KmNAD * (1 + COA / KmCOA + PYR / KmPYR)) / (1 + HCO3 / KmHCO3)
- Function_for_PNT(Keq, NAD, NADH, NADP, NADPH, k) = k * (NAD * NADPH - NADH * NADP / Keq)
- Function_for_ATP_MAINTENANCE(Vmax, ADP, P, ATP, Keq) = Vmax * (ATP - ADP * P / Keq)
- Function_for_MDH(Keq, KiNAD, KiNADH, KiOAA, KmMAL, KmNAD, KmNADH, KmOAA, MAL, NAD, NADH, OAA, Vmax) = Vmax * (NADH * OAA - MAL * NAD / Keq) / (KiNADH * KmOAA) / (1 + KmNAD / KiNAD * MAL / KmMAL + NAD / KiNAD + MAL / KmMAL * NAD / KiNAD + NADH / KiNADH + KmNAD / KiNAD * MAL / KmMAL * NADH / KiNADH + KmNADH / KiNADH * OAA / KmOAA + KmNADH / KiNADH * NAD / KiNAD * OAA / KmOAA + MAL * NAD * OAA / (KiNAD * KiOAA * KmMAL) + NADH / KiNADH * OAA / KmOAA + Keq * KiNADH * KmOAA / (KiNAD * KmMAL) * KmNAD / KiNAD * MAL / KmMAL * NADH / KmNADH * OAA / KiOAA)
- Function_for_ADK(ADP, AMP, ATP, Keq, k) = k * (AMP * ATP - ADP^2 / Keq)
- Function_for_EDA(GAP, KDPG, Keq, KmGAP, KmKDPG, KmPYR, PYR, Vmax) = Vmax * (KDPG - GAP * PYR / Keq) / KmKDPG / (1 + KDPG / KmKDPG + (1 + GAP / KmGAP) * (1 + PYR / KmPYR) - 1)
- Function_for_ACEA(GLX, ICIT, KdICITsuc, KdPEP, KdPEPglx, KdPEPicit, KdPGA3, KdSUC, Keq, KmGLX, KmICIT, KmSUC, PEP, PGA3, SUC, Vmax) = Vmax * (ICIT - GLX * SUC / Keq) / KmICIT / (1 + ICIT / KmICIT * (1 + PEP / KdPEPicit) + SUC / KdSUC * (1 + ICIT / KdICITsuc) + KmSUC / KdSUC * GLX / KmGLX * (1 + PEP / KdPEPglx) + GLX / KmGLX * SUC / KdSUC + PEP / KdPEP + PGA3 / KdPGA3)
- Function_for_ACEK_1(ADP, ATP, Keq, icd, icdP, k) = k * (ATP * icd - ADP * icdP / Keq)
- Function_for_DOS(AMP, CAMP, Keq, k) = k * (CAMP - AMP / Keq)
- Function_for_GLC_FEED(FEED, cell, extracellular) = cell * FEED / extracellular
- Function_for_PTS_0(KmPEP, KmPYR, PEP, PYR, ei, eiP, kF, kR) = kF * ei * PEP^2 / (KmPEP^2 + PEP^2) - kR * eiP * PYR^2 / (KmPYR^2 + PYR^2)
- Function_for_NDH1(Vmax, Hin, Hout, NADH, Q, NAD, QH2, Keq) = Vmax / (1 + (ln(Hout / Hin) / ln(10))^2) * (NADH * Q - NAD * QH2 / Keq)
- Function_for_ACEK_2(Keq, P, icd, icdP, k) = k * (icdP - icd * P / Keq)
- Function_for_ATP_SYN(Vmax, Hin, Hout, ADP, P, ATP, Keq) = Vmax * (ln(Hout / Hin) / ln(10))^4 / (1 + (ln(Hout / Hin) / ln(10))^4) * (ADP * P - ATP / Keq)
- Function_for_SQR(FADH2, Q, FAD, QH2, Keq, Vmax) = Vmax * (FADH2 * Q - FAD * QH2 / Keq)
- Function_for_GL6P_HYDROLYSIS(KGl6Phydrol, GL6P, PGN, KeqGl6Phydrol) = KGl6Phydrol * (GL6P - PGN / KeqGl6Phydrol)
- Function_for_EDD(KDPG, Keq, KmKDPG, KmPGN, PGN, Vmax) = Vmax * (PGN - KDPG / Keq) / KmPGN / (1 + PGN / KmPGN + KDPG / KmKDPG)
- Function_for_ACK(ACEx, ACP, ADP, ATP, Keq, KmACE, KmACP, KmADP, KmATP, Vmax, cell) = cell * Vmax * (ACP * ADP - ACEx * ATP / Keq) / (KmACP * KmADP) / ((1 + ACP / KmACP + ACEx / KmACE) * (1 + ADP / KmADP + ATP / KmATP))
- Function_for_NDH2(Vmax, NADH, Q, NAD, QH2, Keq) = Vmax * (NADH * Q - NAD * QH2 / Keq)
- Function_for_PTA(ACCOA, ACP, COA, Keq, KiACCOA, KiACP, KiCOA, KiP, KmACP, KmP, P, Vmax) = Vmax * (ACCOA * P - ACP * COA / Keq) / (KiACCOA * KmP) / (1 + ACCOA / KiACCOA + P / KiP + ACP / KiACP + COA / KiCOA + ACCOA * P / (KiACCOA * KmP) + ACP * COA / (KmACP * KiCOA))
- Function_for_PTS_4(G6P, GLCx, KmG6P, KmGLC, cell, eiicb, eiicbP, kF, kR) = cell * (kF * eiicbP * GLCx / (KmGLC + GLCx) - kR * eiicb * G6P / (KmG6P + G6P))
- Function_for__1_4_AccC(Vmax, A, Kma, P, Kip, B, Kmb) = Vmax * A / (Kma * (1 + P / Kip) + A) * B / (Kmb + B)
- Function_for_ACEB(ACCOA, COA, GLX, Keq, KmACCOA, KmCOA, KmGLX, KmMAL, MAL, Vmax) = Vmax * (ACCOA * GLX - COA * MAL / Keq) / (KmACCOA * KmGLX) / ((1 + ACCOA / KmACCOA) * (1 + GLX / KmGLX) + (1 + COA / KmCOA) * (1 + MAL / KmMAL) - 1)
- Function_for_CYA(ATP, CAMP, Keq, P, k, eiiaP, KaeiiaP) = k * (ATP - CAMP * P^2 / Keq) * eiiaP / (eiiaP + KaeiiaP)
- Function_for_ACS(ACEx, ATP, COA, KmACE, KmATP, KmCOA, Vmax, cell) = cell * Vmax * ACEx * ATP * COA / (KmACE * KmATP * KmCOA) / ((1 + ACEx / KmACE) * (1 + ATP / KmATP) * (1 + COA / KmCOA))
- Function_for_PIT(Vmax, Hout, Hin, Pp, KmPp, Kr, P, KmP) = Vmax * ((ln(Hout / Hin) / ln(10))^2 / (1 + (ln(Hout / Hin) / ln(10))^2) * Pp / (KmPp + Pp) - Kr / (1 + (ln(Hout / Hin) / ln(10))^2) * P / (KmP + P))
- Function_for_GROWTH(Vmax, G6P, E4P, PGA3, OAA, AKG, PYR, R5P, PEP, GAP, F6P, NADPH, ACCOA, NAD, ATP, KmG6P, KmE4P, KmPGA3, KmOAA, KmAKG, KmPYR, KmR5P, KmPEP, KmGAP, KmF6P, KmNADPH, KmACCOA, KmNAD, KmATP) = Vmax * G6P * E4P * PGA3 * OAA * AKG * PYR * R5P * PEP * GAP * F6P * NADPH * ACCOA * NAD * ATP / (KmG6P * KmE4P * KmPGA3 * KmOAA * KmAKG * KmPYR * KmR5P * KmPEP * KmGAP * KmF6P * KmNADPH * KmACCOA * KmNAD * KmATP) / ((1 + G6P / KmG6P) * (1 + E4P / KmE4P) * (1 + PGA3 / KmPGA3) * (1 + OAA / KmOAA) * (1 + AKG / KmAKG) * (1 + PYR / KmPYR) * (1 + R5P / KmR5P) * (1 + PEP / KmPEP) * (1 + GAP / KmGAP) * (1 + F6P / KmF6P) * (1 + NADPH / KmNADPH) * (1 + ACCOA / KmACCOA) * (1 + NAD / KmNAD) * (1 + ATP / KmATP))
- Function_for__1_6_AspAT(A, B, P, Q, Keq, Kma, Kmp, Kmb, Kmq, Vmax) = Vmax * (A * B - P * Q / Keq) / (Kmb * A + Kma * B + Kma * Kmb * P / Kmp + Kma * Kmb * Q / Kmq + A * B + A * P * Kmb / Kmp + B * Q * Kma / Kmq + Kma * Kmb * P * Q / (Kmp * Kmq))
- Function_for__1_3_GlyK(Vmax, A, B, Kia, Kmb, Km) = Vmax * A * B / (Kia * Kmb + Kmb * A + Km * B + A * B)
- Function_for__5_1_BaTA(vmax, A, B, Kma, Kmb, Kib) = vmax * A * B / (Kma * Kmb + A * Kmb + B * Kma * (1 + B / Kib) + A * B)
- Function_for_XCH_RMM(Vmax, S, P, Km) = Vmax * (S / Km - P / Km) / (1 + S / Km + P / Km)
- Function_for__1_1_G3pD(Vmax, A, B, P, Q, Keq, Kma, Kmb, Kmp, Kmq) = Vmax * (A * B - P * Q / Keq) / (Kma * Kmb) / ((1 + A / Kma) * (1 + B / Kmb) + (1 + P / Kmp) * (1 + Q / Kmq) - 1)
- Function_for_CYTBO(Vmax, Hin, Hout, Keq, O2, QH2, Q) = Vmax / (1 + (ln(Hout / Hin) / ln(10))^2) * (QH2^2 * O2 - Q^2 / Keq)
- Rate_Law_for__1_8_GlyDh(Vmax, H3, J3, L3, I3, K3) = Vmax * (H3 / J3)^L3 / (1 + (H3 / J3)^L3) * (I3 / K3)^L3 / (1 + (I3 / K3)^L3)

Parameters
FEED = 0; KdADPMg = 1.27771; KdATPMg = 0.0847634; KdFDPMg = 5.81; KmICIT_ACN = 9.31352; KmCIT_ACN = 0.0628882; KmACO_ACN = 0.02001; KeqNDH = 27.6193